Organism: Homo sapiens

Regulation collected from pathway and interaction resources:
GOLGA7 (Golgin subfamily A member 7) activates [this gene product] [HINT, SIGNOR; PMID 38182928, 16000296]
hsa-miR-134-5p targets the mRNA of [this gene product] [miRTarBase; PMID 24127608]

Intercellular roles and location: intracellular, transmembrane

Target: ZDHHC9
Identifier: Q9Y397
Protein name: Palmitoyltransferase ZDHHC9